(7Z)-tetradec-7-enoyl-CoA (cpd31619) in ModelSEED biochemistry

formula C35H56N7O17P3S, charge -4, mass 971.845; SMILES CCCCCC/C=C\CCCCCC(=O)SCCNC(=O)CCNC(=O)[C@H](O)C(C)(C)COP(=O)([O-])OP(=O)([O-])OC[C@H]1O[C@@H](n2cnc3c(N)ncnc32)[C@H](O)[C@@H]1OP(=O)([O-])[O-]; InChIKey JPIHVKICKVPFFY-TWAFKMGKSA-J

Synonyms: (7Z)-tetradecenoyl-CoA; 14:1(n-7)-CoA; 14:1-delta7-CoA; cis-7-tetradecenoyl-CoA

MetaCyc CPD-19147

Consumed in:
- ETF-Oxidized + (7Z)-tetradec-7-enoyl-CoA <=> ETF-Reduced + (2E,7Z)-tetradecenoyl-CoA (rxn45559)
- Acetyl-CoA + (7Z)-tetradec-7-enoyl-CoA <=> CoA + 3-oxo-(9Z)-hexadecenoyl-CoA (rxn47333)